MNXR196451: galactarate O-hydroxycinnamoyltransferase

Reaction: galactarate + (E)-feruloyl-CoA = O-feruloylgalactarate + CoA
Mass and charge balanced.
Compounds:
- galactarate (MNXM1107694; chebi:16537), C6H8O8, charge -2, SMILES O=C([O-])[C@@H](O)[C@H](O)[C@H](O)[C@@H](O)C(=O)[O-]
- (E)-feruloyl-CoA (MNXM1369395; chebi:87305), C31H40N7O19P3S, charge -4, SMILES COC1=CC(/C=C/C(=O)SCCNC(=O)CCNC(=O)[C@H](O)C(C)(C)COP(=O)([O-])OP(=O)([O-])OC[C@H]2O[C@@H](N3C=NC4=C3N=CN=C4N)[C@H](O)[C@@H]2OP(=O)([O-])[O-])=CC=C1O
- O-feruloylgalactarate (MNXM1363924; metacycM:CPD-413), C16H16O11, charge -2, SMILES COC1=CC(/C=C/C(=O)O[C@H](C(=O)[O-])[C@H](O)[C@H](O)[C@@H](O)C(=O)[O-])=CC=C1O
- CoA (MNXM727276; chebi:57287), C21H32N7O16P3S, charge -4, SMILES CC(C)(COP(=O)([O-])OP(=O)([O-])OC[C@H]1O[C@@H](N2C=NC3=C2N=CN=C3N)[C@H](O)[C@@H]1OP(=O)([O-])[O-])[C@@H](O)C(=O)NCCC(=O)NCCS
EC numbers: 2.3.1.130 (galactarate O-hydroxycinnamoyltransferase)

The same reaction in each source database:
- MetaCyc 2.3.1.130-RXN: feruloyl-CoA + galactarate = O-feruloylgalactarate + coenzyme A
